MNXR185861: reaction in the MetaNetX namespace

Reaction: all-trans-4,4'-diapolycopene-4,4'-dioate (MNXM10140) + a reduced two electron carrier (MNXM36) = 4,4'-diapolycopen-4-al-4'-oate (MNXM818651) + Acceptor (MNXM8975) + H2O (WATER)
Not balanced or not checked.
Compounds:
- all-trans-4,4'-diapolycopene-4,4'-dioate (MNXM10140; chebi:79063), C30H34O4, charge -2, SMILES CC(/C=C/C=C(C)/C=C/C=C(\C)C(=O)[O-])=C\C=C\C=C(C)\C=C\C=C(C)\C=C\C=C(/C)C(=O)[O-]
- a reduced two electron carrier (MNXM36; metacycM:Donor-H2), H4*, charge 0, SMILES [H][*]([H])([H])[H]
- 4,4'-diapolycopen-4-al-4'-oate (MNXM818651; metacycM:CPD-20457), C30H35O3, charge -1, SMILES C/C(C=O)=C\C=C\C(C)=C\C=C\C(C)=C\C=C\C=C(C)\C=C\C=C(C)\C=C\C=C(/C)C(=O)[O-]
- Acceptor (MNXM8975; keggC:C00028)
- H2O (WATER; mnx:WATER), H2O, charge 0, SMILES [H]O[H]

The same reaction in each source database:
- MetaCyc RXN-18995: 4,4'-diapolycopen-4-al-4'-oate + H2O + an oxidized electron carrier => 4,4'-diapolycopenedioate + a reduced two electron carrier + H+
- ModelSEED rxn44666: H2O + Acceptor + 4,4'-diapolycopen-4-al-4'-oate = H+ + 4,4'-diapolycopen-4,4'-dioic acid + Donor-H2
